MNXR186885: carnitine monooxygenase

Reaction: trimethylamine + NAD(P) + glycolaldehyde + H2O = NAD(P)H + O2 + choline
Not balanced or not checked.
EC numbers: 1.14.13.239 (carnitine monooxygenase)

The same reaction in each source database:
- MetaCyc RXN-18376: choline + dioxygen + NAD(P)H + H+ => glycolaldehyde + trimethylamine + NAD(P)+ + H2O
- ModelSEED rxn46456: O2 + H+ + Choline + NADH-P-OR-NOP = H2O + Glycolaldehyde + (CH3)3N + NAD-P-OR-NOP
